An enzyme

Reaction:
  an L-amino acid + H2O + O2 = a 2-oxo carboxylate + NH3 + H2O2

Reactions in KEGG:
  alpha-Amino acid + H2O + Oxygen <=> 2-Oxo acid + Ammonia + Hydrogen peroxide (R06124)
  L-Aspartate + H2O + Oxygen <=> Oxaloacetate + Ammonia + Hydrogen peroxide (R00357)
  L-Methionine + H2O + Oxygen <=> 4-Methylthio-2-oxobutanoic acid + Ammonia + Hydrogen peroxide (R00648)
  L-Tryptophan + H2O + Oxygen <=> Indolepyruvate + Ammonia + Hydrogen peroxide (R00677)
  L-Phenylalanine + H2O + Oxygen <=> Phenylpyruvate + Ammonia + Hydrogen peroxide (R00689)
  L-Tyrosine + H2O + Oxygen <=> 3-(4-Hydroxyphenyl)pyruvate + Ammonia + Hydrogen peroxide (R00729)
  L-Amino acid + H2O + Oxygen <=> 2-Oxo acid + Ammonia + Hydrogen peroxide (R01259)
  L-Isoleucine + H2O + Oxygen <=> (S)-3-Methyl-2-oxopentanoic acid + Ammonia + Hydrogen peroxide (R02197)

Substrates:
  L-amino acid; H2O; O2

Products:
  2-oxo carboxylate; NH3; H2O2

Pathways:
  Alanine, aspartate and glutamate metabolism (map00250)
  Cysteine and methionine metabolism (map00270)
  Valine, leucine and isoleucine degradation (map00280)
  Tyrosine metabolism (map00350)
  Phenylalanine metabolism (map00360)
  Tryptophan metabolism (map00380)
  Phenylalanine, tyrosine and tryptophan biosynthesis (map00400)
  Isoquinoline alkaloid biosynthesis (map00950)
  Metabolic pathways (map01100)
  Biosynthesis of secondary metabolites (map01110)

This enzyme is L-amino-acid oxidase.
EC 1.4.3.2
Class: Oxidoreductases > Acting on the CH-NH2 group of donors > With oxygen as acceptor
Systematic name: L-amino-acid:oxygen oxidoreductase (deaminating)
Also called: ophio-amino-acid oxidase (ambiguous)

Comment:
  A flavoprotein (FAD).

Orthologs:
  L-amino-acid oxidase (IL4I1, K03334): human IL4I1

History:
  EC 1.4.3.2 created 1961

References:
  Meister A and Wellner D. Flavoprotein amino acid oxidase. In: Boyer PD, Lardy H, Myrback K (eds). The Enzymes. 2nd ed. Vol. 7. New York: Academic Press; 1963. p. 609-648.
  WELLNER D and MEISTER A. Crystalline L-amino acid oxidase of Crotalus adamanteus. J Biol Chem 235:2013-8 (1960) PMID:13843884
